RHEA:81727: eicosanoyl-CoA + 2 NADPH + 2 H(+) = eicosan-1-ol + 2 NADP(+) + CoA

Left side:
- eicosanoyl-CoA [icosanoyl-CoA(4−)]: CHEBI:57380; formula C41H70N7O17P3S, charge -4; SMILES CCCCCCCCCCCCCCCCCCCC(=O)SCCNC(=O)CCNC(=O)[C@H](O)C(C)(C)COP(=O)([O-])OP(=O)([O-])OC[C@H]1O[C@@H](n2cnc3c(N)ncnc32)[C@H](O)[C@@H]1OP(=O)([O-])[O-]
- 2 x NADPH [NADPH(4−)]: CHEBI:57783; formula C21H26N7O17P3, charge -4; SMILES NC(=O)C1=CN([C@@H]2O[C@H](COP(=O)([O-])OP(=O)([O-])OC[C@H]3O[C@@H](n4cnc5c(N)ncnc54)[C@H](OP(=O)([O-])[O-])[C@@H]3O)[C@@H](O)[C@H]2O)C=CC1
- 2 x H(+) [hydron]: CHEBI:15378; formula H, charge 1; SMILES [H+]
Right side:
- eicosan-1-ol [icosan-1-ol]: CHEBI:75627; formula C20H42O, charge 0; SMILES CCCCCCCCCCCCCCCCCCCCO
- CoA [coenzyme A(4−)]: CHEBI:57287; formula C21H32N7O16P3S, charge -4; SMILES CC(C)(COP(=O)([O-])OP(=O)([O-])OC[C@H]1O[C@@H](n2cnc3c(N)ncnc32)[C@H](O)[C@@H]1OP(=O)([O-])[O-])[C@@H](O)C(=O)NCCC(=O)NCCS
- 2 x NADP(+) [NADP(3−)]: CHEBI:58349; formula C21H25N7O17P3, charge -3; SMILES NC(=O)c1ccc[n+]([C@@H]2O[C@H](COP(=O)([O-])OP(=O)([O-])OC[C@H]3O[C@@H](n4cnc5c(N)ncnc54)[C@H](OP(=O)([O-])[O-])[C@@H]3O)[C@@H](O)[C@H]2O)c1
Reaction SMILES (left to right): CCCCCCCCCCCCCCCCCCCC(=O)SCCNC(=O)CCNC(=O)[C@H](O)C(C)(C)COP(=O)([O-])OP(=O)([O-])OC[C@H]1O[C@@H](N2C=NC3=C2N=CN=C3N)[C@H](O)[C@@H]1OP(=O)([O-])[O-].NC(=O)C1=CN([C@@H]2O[C@H](COP(=O)([O-])OP(=O)([O-])OC[C@H]3O[C@@H](N4C=NC5=C4N=CN=C5N)[C@H](OP(=O)([O-])[O-])[C@@H]3O)[C@@H](O)[C@H]2O)C=CC1.NC(=O)C1=CN([C@@H]2O[C@H](COP(=O)([O-])OP(=O)([O-])OC[C@H]3O[C@@H](N4C=NC5=C4N=CN=C5N)[C@H](OP(=O)([O-])[O-])[C@@H]3O)[C@@H](O)[C@H]2O)C=CC1.[H+].[H+]>>CCCCCCCCCCCCCCCCCCCCO.NC(=O)C1=CC=C[N+]([C@@H]2O[C@H](COP(=O)([O-])OP(=O)([O-])OC[C@H]3O[C@@H](N4C=NC5=C4N=CN=C5N)[C@H](OP(=O)([O-])[O-])[C@@H]3O)[C@@H](O)[C@H]2O)=C1.NC(=O)C1=CC=C[N+]([C@@H]2O[C@H](COP(=O)([O-])OP(=O)([O-])OC[C@H]3O[C@@H](N4C=NC5=C4N=CN=C5N)[C@H](OP(=O)([O-])[O-])[C@@H]3O)[C@@H](O)[C@H]2O)=C1.CC(C)(COP(=O)([O-])OP(=O)([O-])OC[C@H]1O[C@@H](N2C=NC3=C2N=CN=C3N)[C@H](O)[C@@H]1OP(=O)([O-])[O-])[C@@H](O)C(=O)NCCC(=O)NCCS
Status: approved, chemically balanced.
Gene Ontology function: GO:0102965 alcohol-forming long-chain fatty acyl-CoA reductase (NADP+) activity
Specific form of: a long-chain fatty acyl-CoA + 2 NADPH + 2 H(+) = a long-chain primary fatty alcohol + 2 NADP(+) + CoA (RHEA:52716)

Enzymes curated in Swiss-Prot (9 proteins, 7 organisms):
- Homo sapiens (Human): FAR1, Fatty acyl-CoA reductase 1 (Q8WVX9; physiological direction left-to-right; experimental; PMID:35238077); FAR2, Fatty acyl-CoA reductase 2 (Q96K12; physiological direction left-to-right; experimental; PMID:35238077)
- Bos taurus (Bovine): FAR2, Fatty acyl-CoA reductase 2 (Q0P5J1; physiological direction left-to-right; by similarity)
- Gallus gallus (Chicken): FAR1, Fatty acyl-CoA reductase 1 (Q5ZM72; physiological direction left-to-right; by similarity)
- Mus musculus (Mouse): Far2, Fatty acyl-CoA reductase 2 (Q7TNT2; physiological direction left-to-right; by similarity); Far1, Fatty acyl-CoA reductase 1 (Q922J9; physiological direction left-to-right; by similarity)
- Pongo abelii (Sumatran orangutan) (Pongo pygmaeus abelii): FAR1, Fatty acyl-CoA reductase 1 (Q5R834; physiological direction left-to-right; by similarity)
- Rattus norvegicus (Rat): Far1, Fatty acyl-CoA reductase 1 (Q66H50; physiological direction left-to-right; by similarity)
- Xenopus laevis (African clawed frog): far1, Fatty acyl-CoA reductase 1 (Q7ZXF5; physiological direction left-to-right; by similarity)

Literature: PMID:35238077
